Isopentenyl diphosphate biosynthesis via DXP pathway in Yersinia pestis bv. Antiqua (strain Angola)

Class: Isoprenoid biosynthesis

Sub-pathway: isopentenyl diphosphate from 1-deoxy-D-xylulose 5-phosphate
Step 1 of 6: 1-deoxy-D-xylulose 5-phosphate reductoisomerase, gene dxr (YpAngola_A3431), UniProt A9R392, EC 1.1.1.267
  1-deoxy-D-xylulose 5-phosphate + NADPH + H(+) => 2-C-methyl-D-erythritol 4-phosphate + NADP(+) [RHEA:13717]
  Cofactors: Mg(2+), Mn(2+)
  Function: Catalyzes the NADPH-dependent rearrangement and reduction of 1-deoxy-D-xylulose-5-phosphate (DXP) to 2-C-methyl-D-erythritol 4-phosphate (MEP).
  Evidence for the pathway: by sequence model
Step 2 of 6: 2-C-methyl-D-erythritol 4-phosphate cytidylyltransferase, gene ispD (YpAngola_A0964), UniProt A9R119, EC 2.7.7.60
  2-C-methyl-D-erythritol 4-phosphate + CTP + H(+) = 4-CDP-2-C-methyl-D-erythritol + diphosphate [RHEA:13429]
  Evidence for the pathway: by sequence model
Step 3 of 6: 4-diphosphocytidyl-2-C-methyl-D-erythritol kinase, gene ispE (YpAngola_A2463), UniProt A9QZ11, EC 2.7.1.148
  4-CDP-2-C-methyl-D-erythritol + ATP = 4-CDP-2-C-methyl-D-erythritol 2-phosphate + ADP + H(+) [RHEA:18437]
  Evidence for the pathway: by sequence model
Step 4 of 6: 2-C-methyl-D-erythritol 2,4-cyclodiphosphate synthase, gene ispF (YpAngola_A0963), UniProt A9R118, EC 4.6.1.12
  4-CDP-2-C-methyl-D-erythritol 2-phosphate = 2-C-methyl-D-erythritol 2,4-cyclic diphosphate + CMP [RHEA:23864]
  Cofactors: a divalent metal cation
  Evidence for the pathway: by sequence model
Step 5 of 6: 4-hydroxy-3-methylbut-2-en-1-yl diphosphate synthase (flavodoxin), gene ispG (YpAngola_A0418), UniProt A9R802, EC 1.17.7.3
  (2E)-4-hydroxy-3-methylbut-2-enyl diphosphate + oxidized [flavodoxin] + H2O + 2 H(+) = 2-C-methyl-D-erythritol 2,4-cyclic diphosphate + reduced [flavodoxin] [RHEA:43604]
  Cofactors: [4Fe-4S] cluster
  Function: Converts 2C-methyl-D-erythritol 2,4-cyclodiphosphate (ME-2,4cPP) into 1-hydroxy-2-methyl-2-(E)-butenyl 4-diphosphate.
  Evidence for the pathway: by sequence model
Step 6 of 6: 4-hydroxy-3-methylbut-2-enyl diphosphate reductase, gene ispH (YpAngola_A0787), UniProt A9R005, EC 1.17.7.4
  isopentenyl diphosphate + 2 oxidized [2Fe-2S]-[ferredoxin] + H2O = (2E)-4-hydroxy-3-methylbut-2-enyl diphosphate + 2 reduced [2Fe-2S]-[ferredoxin] + 2 H(+) [RHEA:24488]
  dimethylallyl diphosphate + 2 oxidized [2Fe-2S]-[ferredoxin] + H2O = (2E)-4-hydroxy-3-methylbut-2-enyl diphosphate + 2 reduced [2Fe-2S]-[ferredoxin] + 2 H(+) [RHEA:24825]
  Cofactors: [4Fe-4S] cluster
  Evidence for the pathway: by sequence model
